Caption: Molecular pathway from OSF to oral cancer - Areca-nut-induced fibrosis triggers chronic hypoxia, HIF-1α activation, VEGF-mediated angiogenesis, and genetic instability that collectively promote malignant transformation
Paper: A review on angio-fibrotic pathways driving cancer potential in oral submucous fibrosis. Sneha Masne Deshpande, et al. Bioinformation. 2026;22(2). PMC13150177, F2
Pathway figure: Review on angio-fibrotic pathways driving cancer potential in oral submucous fibrosis
